PRMT6 (protein arginine methyltransferase 6)
Homo sapiens, iPTMnet

Substrates (methylation sites) (6):
- H3-3A (H3.3 histone A): R3 (UniProt); PMID 17898714
- H3C1 (H3 clustered histone 1): R3 (UniProt); PMID 17898714
- H3C15 (H3 clustered histone 15): R3 (UniProt); PMID 17898714
- HMGA1 (high mobility group AT-hook 1): R58 (UniProt); R60 (UniProt); PMID 16159886
- POLB (DNA polymerase beta): R152 (UniProt); R83 (UniProt); PMID 16600869
- PRMT6 (protein arginine methyltransferase 6): R29 (UniProt); R35 (UniProt); R37 (UniProt); PMID 23866860
